# mmu-miR-1b-5p

Organism: Mus musculus
Source: miRTarBase
Content: experimentally tested microRNA to target interactions; genes are those of the organism named

Weak evidence from HITS-CLIP, PMID 19536157 (4):
- Nras (Nras proto-oncogene, GTPase)
- Atf2 (activating transcription factor 2)
- Tdrd1 (tudor domain containing 1)
- Tas1r3 (taste receptor, type 1, member 3)

Weak evidence from HITS-CLIP, PMID 21258322 (16):
Bpifc, Bsn, Cds2, Cisd2, Dzank1, Fbxl14, Lhfpl4, Nacc2, Sass6, Slc16a10, Ss18l1, St6galnac1, Tfcp2l1, Ubac1, Unc5b, Zfp963

Weak evidence from HITS-CLIP, PMID 23142080 (5):
- Acvr2a (activin receptor IIA)
- Csnk1g3 (casein kinase 1, gamma 3)
- Frmd6 (FERM domain containing 6)
- Rbm47 (RNA binding motif protein 47)
- Tbc1d22b (TBC1 domain family, member 22B)

Weak evidence from HITS-CLIP, PMID 23597149 (9):
Acot11, Chek1, E2f1, Fam169b, Prmt8, Psd3, Slc25a46, Stxbp6, Tbc1d13

Weak evidence from HITS-CLIP, PMID 25083871 (81):
Loxl3, Etfbkmt, Pitpnb, Pofut1, Zscan4c, Slc16a9, Prpf18, Mavs, Tnrc6b, Nxpe3, Plag1, B3gnt2, Iars2, Zbtb39, Rasa2, Lin28b, Pdxk, Tlr4, Gfod1, A630001G21Rik, Ccna2, AI429214, Tigd5, Zfp354a, Trhr,
Uty, Zfp462, Oip5, Iws1, Tmem200a, Ptdss1, Srgap3, Snx27, Pik3ca, Uqcc4, Chic1, Csrnp3, Mtf1, Gabra2, Strbp, Cd28, Rufy2, Cysltr1, Satb2, Zfp446, Gabpb2, Hoxd1, Atp7a, Rgl1, Pgm2l1,
Rbm41, Zfp874b, 1110059G10Rik, Haus2, Tmem161b, Zfp941, Foxk1, Rbbp9, Plxna1, Dtna, Prl5a1, Casp8, Ccpg1, Slc41a3, Lrrc75b, Zscan4d, Wfdc12, Htt, Il15ra, Ado, Rsbn1l, Tpte, Ccdc169, Ephb3, Ccdc138,
Arl15, Fbxo45, Rps3, Akap7, Piwil2, Cwf19l2
